Glycine, serine and threonine metabolism (KEGG pathway; reactions matched in BKMS-react)

1. D-glycerate 3-phosphate + H2O = D-glycerate + phosphate
   enzyme: glucose-1-phosphatase (EC 3.1.3.10) [Escherichia coli K-12 agp, yihX]; glycerol-2-phosphatase (EC 3.1.3.19); acid phosphatase (EC 3.1.3.2) [Homo sapiens ACP7, ACP5, ACP1, ACP2, ACP3; Mus musculus Acp7, Acp5, Acp1, Acp2, Acp3; Saccharomyces cerevisiae S288C PHO3, PHO5, PHO11, PHO12, DIA3, LTP1; Escherichia coli K-12 aphA; Arabidopsis thaliana PAP10, PAP11, PAP12, PAP13, PAP15, PAP17, PAP18, PAP19, PAP20, PAP21, PAP22, PAP23]; phosphoglycerate phosphatase (EC 3.1.3.20); 4-phytase (EC 3.1.3.26); N-acylneuraminate-9-phosphatase (EC 3.1.3.29) [Homo sapiens NANP; Mus musculus Nanp]; 3-phosphoglycerate phosphatase (EC 3.1.3.38); sugar-terminal-phosphatase (EC 3.1.3.58); phosphoenolpyruvate phosphatase (EC 3.1.3.60); 3-phytase (EC 3.1.3.8) [Bacillus subtilis subsp. subtilis str. 168 phy]
   note: natural substrates
   ids: KEGG R01511; MetaCyc 3-PHOSPHOGLYCERATE-PHOSPHATASE-RXN; SABIO-RK 10377,1683; BRENDA BR10689,BS64594
2. L-homoserine + NADP+ = L-aspartate 4-semialdehyde + NADPH + H+
   enzyme: homoserine dehydrogenase (EC 1.1.1.3) [Saccharomyces cerevisiae S288C HOM6; Escherichia coli K-12 thrA, metL; Arabidopsis thaliana AKHSDH1, AKHSDH2; Bacillus subtilis subsp. subtilis str. 168 hom]
   note: NAD+ (see R01773); natural substrates
   ids: KEGG R01775; MetaCyc HOMOSERDEHYDROG-RXN; SABIO-RK 1868; BRENDA BR26051
3. L-homoserine + NAD+ = L-aspartate 4-semialdehyde + NADH + H+
   enzyme: homoserine dehydrogenase (EC 1.1.1.3) [Saccharomyces cerevisiae S288C HOM6; Escherichia coli K-12 thrA, metL; Arabidopsis thaliana AKHSDH1, AKHSDH2; Bacillus subtilis subsp. subtilis str. 168 hom]
   note: NADP+ (see R01775); natural substrates
   ids: KEGG R01773; MetaCyc HOMOSERDEHYDROG-RXN_WOP; BRENDA BR26051_WOP
4. ATP + L-homoserine = ADP + O-phospho-L-homoserine
   enzyme: homoserine kinase (EC 2.7.1.39) [Saccharomyces cerevisiae S288C THR1; Escherichia coli K-12 thrB; Arabidopsis thaliana HSK; Bacillus subtilis subsp. subtilis str. 168 thrB]
   note: natural substrates
   ids: KEGG R01771; MetaCyc HOMOSERKIN-RXN; SABIO-RK 1866; BRENDA BR47776
5. (R)-1-aminopropan-2-ol + NAD+ = aminoacetone + NADH + H+
   enzyme: (R)-aminopropanol dehydrogenase (EC 1.1.1.75) [Escherichia coli K-12 gldA]
   note: natural substrates
   ids: KEGG R03759; MetaCyc AMINOPROPDEHYDROG-RXN; BRENDA BR29336
6. L-2,4-diaminobutanoate + 2-oxoglutarate = L-aspartate 4-semialdehyde + L-glutamate
   enzyme: diaminobutyrate-pyruvate transaminase (EC 2.6.1.46); diaminobutyrate-2-oxoglutarate transaminase (EC 2.6.1.76); diaminobutyrate decarboxylase (EC 4.1.1.86)
   note: Ectoine biosynthesis reaction step1, EctB; natural substrates
   ids: KEGG R06977; MetaCyc R101-RXN; SABIO-RK 7483; BRENDA BR29484
7. acetyl-CoA + L-2,4-diaminobutanoate = CoA + (2S)-4-acetamido-2-aminobutanoate
   enzyme: diaminobutyrate acetyltransferase (EC 2.3.1.178)
   note: Ectoine biosynthesis reaction step2, EctA; natural substrates
   ids: KEGG R06978; MetaCyc R102-RXN; BRENDA BR48665
8. L-2,4-diaminobutanoate = propane-1,3-diamine + CO2
   enzyme: ornithine decarboxylase (EC 4.1.1.17) [Homo sapiens ODC1; Mus musculus Odc1; Saccharomyces cerevisiae S288C SPE1; Escherichia coli K-12 speC, speF]; lysine decarboxylase (EC 4.1.1.18) [Escherichia coli K-12 ldcC, cadA]; diaminobutyrate decarboxylase (EC 4.1.1.86)
   note: natural substrates
   ids: KEGG R07650; MetaCyc 4.1.1.86-RXN; SABIO-RK 15693; BRENDA BR48691,BS453453
9. glycine + 2-oxoglutarate = glyoxylate + L-glutamate
   enzyme: alanine transaminase (EC 2.6.1.2) [Homo sapiens GPT, GPT2; Mus musculus Gpt, Gpt2; Saccharomyces cerevisiae S288C ALT1; Escherichia coli K-12 alaA, alaC; Arabidopsis thaliana ALAAT1, ALAAT2, GGAT1, GGAT2]; glycine transaminase (EC 2.6.1.4) [Homo sapiens AADAT; Mus musculus Aadat; Arabidopsis thaliana GGAT1, GGAT2]; branched-chain-amino-acid transaminase (EC 2.6.1.42) [Homo sapiens BCAT1, BCAT2; Mus musculus Bcat1, Bcat2; Saccharomyces cerevisiae S288C BAT1, BAT2; Escherichia coli K-12 ilvE; Arabidopsis thaliana BCAT1, BCAT2, BCAT3, BCAT5, BCAT6; Bacillus subtilis subsp. subtilis str. 168 ilvE, ilvK]; alanine-glyoxylate transaminase (EC 2.6.1.44) [Homo sapiens AGXT, AGXT2; Mus musculus Agxt, Agxt2; Saccharomyces cerevisiae S288C AGX1; Arabidopsis thaliana AGT2, AGT3, At3g08860, GGAT1, GGAT2, AGT1]; 5-aminovalerate transaminase (EC 2.6.1.48) [Escherichia coli K-12 gabT]; aromatic-amino-acid-glyoxylate transaminase (EC 2.6.1.60); kynurenine-oxoglutarate transaminase (EC 2.6.1.7) [Homo sapiens AADAT, GOT2, KYAT1, KYAT3; Mus musculus Aadat, Got2, Kyat1, Kyat3; Saccharomyces cerevisiae S288C ARO9, BNA3]
   note: natural substrates
   ids: KEGG R00372; MetaCyc GLYCINE-AMINOTRANSFERASE-RXN; SABIO-RK 839; BRENDA BR47690
10. O-phospho-L-serine + 2-oxoglutarate = 3-phosphooxypyruvate + L-glutamate
   enzyme: phosphoserine transaminase (EC 2.6.1.52) [Homo sapiens PSAT1; Mus musculus Psat1; Saccharomyces cerevisiae S288C SER1; Escherichia coli K-12 serC; Arabidopsis thaliana PSAT1, PSAT2; Bacillus subtilis subsp. subtilis str. 168 serC]
   note: natural substrates
   ids: KEGG R04173; MetaCyc PSERTRANSAM-RXN; SABIO-RK 3893; BRENDA BR47699
11. ectoine + 2-oxoglutarate + O2 = 5-hydroxyectoine + succinate + CO2
   enzyme: ectoine hydroxylase (EC 1.14.11.55)
   note: natural substrates
   ids: KEGG R08050; MetaCyc RXN-18394; BRENDA BR51933
12. choline + O2 = betaine aldehyde + H2O2
   enzyme: no enzyme assigned; choline oxidase (EC 1.1.3.17)
   note: first step of two-step reaction (see R08212, R01022+R08211)   subsequently R08211; A flavoprotein (FAD). Also oxidizes betaine aldehyde to betaine.; natural substrates
   ids: KEGG R01022; MetaCyc CHOLINE-OXIDASE-RXN; SABIO-RK 1311; BRENDA BR36735
13. choline + acceptor = betaine aldehyde + reduced acceptor
   enzyme: choline dehydrogenase (EC 1.1.99.1) [Homo sapiens CHDH; Mus musculus Chdh; Escherichia coli K-12 betA]
   note: natural substrates, generic
   ids: KEGG R01025; MetaCyc CHD-RXN; BRENDA BR36747
14. Choline + NADP+ <=> Betaine aldehyde + NADPH + H+
   enzyme:  (EC 1.1.1); alcohol dehydrogenase (EC 1.1.1.1) [Homo sapiens ADH1A, ADH1B, ADH1C, ADH6, ADH7, ADH5; Mus musculus Adh1, Adh7, Adh5; Saccharomyces cerevisiae S288C ADH1, ADH2, ADH3, ADH4, ADH5, SFA1; Escherichia coli K-12 yiaY, adhE, adhP, eutG, frmA; Arabidopsis thaliana ADH1, At1g22430, At1g22440, At1g32780, At1g64710, At4g22110, At5g24760, At5g42250, ADH2]
   note: natural substrates
   ids: KEGG R08558; MetaCyc RXN-12582
15. Choline + NAD+ <=> Betaine aldehyde + NADH + H+
   enzyme:  (EC 1.1.1); alcohol dehydrogenase (EC 1.1.1.1) [Homo sapiens ADH1A, ADH1B, ADH1C, ADH6, ADH7, ADH5; Mus musculus Adh1, Adh7, Adh5; Saccharomyces cerevisiae S288C ADH1, ADH2, ADH3, ADH4, ADH5, SFA1; Escherichia coli K-12 yiaY, adhE, adhP, eutG, frmA; Arabidopsis thaliana ADH1, At1g22430, At1g22440, At1g32780, At1g64710, At4g22110, At5g24760, At5g42250, ADH2]
   note: natural substrates
   ids: KEGG R08557; MetaCyc RXN-6021
16. Choline + Oxygen + 2 Reduced ferredoxin + 2 H+ <=> Betaine aldehyde + 2 H2O + 2 Oxidized ferredoxin
   enzyme: choline monooxygenase (EC 1.14.15.7) [Arabidopsis thaliana At4g29890]
   note: see R05739; natural substrates, protein
   ids: KEGG R07409
17. L-serine + 1-C-(indol-3-yl)glycerol 3-phosphate = L-tryptophan + D-glyceraldehyde 3-phosphate + H2O
   enzyme: tryptophan synthase (EC 4.2.1.20) [Saccharomyces cerevisiae S288C TRP5; Escherichia coli K-12 trpA, trpB; Arabidopsis thaliana TSB2, TRPA1, TSA1, TSB1; Bacillus subtilis subsp. subtilis str. 168 trpA, trpB]
   note: multi-step reaction (see R02340+R00674); natural substrates, multi-step reaction
   ids: KEGG R02722; MetaCyc TRYPSYN-RXN; SABIO-RK 2612,8657; BRENDA BR405,BS1919,BS398923
18. betaine + L-homocysteine = dimethylglycine + L-methionine
   enzyme: betaine-homocysteine S-methyltransferase (EC 2.1.1.5) [Homo sapiens BHMT; Mus musculus Bhmt]
   note: natural substrates
   ids: KEGG R02821; MetaCyc 2.1.1.5-RXN; SABIO-RK 2687; BRENDA BR40558
19. L-serine + L-homocysteine = L-cystathionine + H2O
   enzyme: cystathionine beta-synthase (EC 4.2.1.22) [Homo sapiens CBS; Mus musculus Cbs; Saccharomyces cerevisiae S288C CYS4]; cysteine synthase (EC 2.5.1.47) [Saccharomyces cerevisiae S288C MET17, MCY1, HSU1; Escherichia coli K-12 cysK, cysM; Arabidopsis thaliana DES1, CYSC1, CYSD1, CYSD2, OASA1, OASC, OASB; Bacillus subtilis subsp. subtilis str. 168 cysK, ytkP]
   note: multi-step reaction (hydro-lyase, L-homocysteine-lyase); natural substrates, multi-step reaction
   ids: KEGG R01289,R01290; MetaCyc CYSTATHIONINE-BETA-SYNTHASE-RXN; SABIO-RK 1504,1505; BRENDA BR406
20. S-adenosyl-L-methionine + guanidinoacetate = S-adenosyl-L-homocysteine + creatine
   enzyme: guanidinoacetate N-methyltransferase (EC 2.1.1.2) [Homo sapiens GAMT; Mus musculus Gamt]
   note: natural substrates
   ids: KEGG R01883; MetaCyc GUANIDINOACETATE-N-METHYLTRANSFERASE-RXN; SABIO-RK 1943; BRENDA BR43886
21. S-adenosyl-L-methionine + glycine = S-adenosyl-L-homocysteine + sarcosine
   enzyme: glycine/sarcosine N-methyltransferase (EC 2.1.1.156); glycine/sarcosine/dimethylglycine N-methyltransferase (EC 2.1.1.162); glycine N-methyltransferase (EC 2.1.1.20) [Homo sapiens GNMT; Mus musculus Gnmt]
   note: further methylation of sarcosine to N,N-dimethylglycine (ec 2.1.1.156, see R07243); natural substrates
   ids: KEGG R00367; MetaCyc GLYCINE-N-METHYLTRANSFERASE-RXN; SABIO-RK 834; BRENDA BR43887
22. S-adenosyl-L-methionine + N,N-dimethylglycine = S-adenosyl-L-homocysteine + betaine + H+
   enzyme: sarcosine/dimethylglycine N-methyltransferase (EC 2.1.1.157); dimethylglycine N-methyltransferase (EC 2.1.1.161); glycine/sarcosine/dimethylglycine N-methyltransferase (EC 2.1.1.162)
   note: natural substrates
   ids: KEGG R07244; MetaCyc RXN-9680; BRENDA BR48621
23. L-arginine + glycine = L-ornithine + guanidinoacetate
   enzyme: glycine amidinotransferase (EC 2.1.4.1) [Homo sapiens GATM; Mus musculus Gatm]
   note: natural substrates
   ids: KEGG R00565; MetaCyc GLYCINE-AMIDINOTRANSFERASE-RXN; SABIO-RK 975; BRENDA BR43955
24. acetyl-CoA + glycine = CoA + L-2-amino-3-oxobutanoate
   enzyme: glycine C-acetyltransferase (EC 2.3.1.29) [Homo sapiens GCAT; Mus musculus Gcat; Escherichia coli K-12 kbl]
   note: natural substrates
   ids: KEGG R00371; MetaCyc AKBLIG-RXN; SABIO-RK 838; BRENDA BR44028
25. succinyl-CoA + glycine = 5-aminolevulinate + CoA + CO2
   enzyme: 5-aminolevulinate synthase (EC 2.3.1.37) [Homo sapiens ALAS2, ALAS1; Mus musculus Alas2, Alas1; Saccharomyces cerevisiae S288C HEM1]
   note: natural substrates
   ids: KEGG R00830; MetaCyc 5-AMINOLEVULINIC-ACID-SYNTHASE-RXN; BRENDA BR44037
26. ATP + L-aspartate = ADP + 4-phospho-L-aspartate
   enzyme: aspartate kinase (EC 2.7.2.4) [Saccharomyces cerevisiae S288C HOM3; Escherichia coli K-12 thrA, metL, lysC; Arabidopsis thaliana AK1, AK2, AK3, AKHSDH1, AKHSDH2; Bacillus subtilis subsp. subtilis str. 168 dapG, lysC, yclM]
   note: natural substrates
   ids: KEGG R00480; MetaCyc ASPARTATEKIN-RXN; SABIO-RK 912; BRENDA BR47827
27. CDP-diacylglycerol + L-serine = CMP + (3-sn-phosphatidyl)-L-serine
   enzyme: archaetidylserine synthase (EC 2.7.8.38); CDP-diacylglycerol-serine O-phosphatidyltransferase (EC 2.7.8.8) [Saccharomyces cerevisiae S288C CHO1; Escherichia coli K-12 pssA; Bacillus subtilis subsp. subtilis str. 168 pssA]
   note: natural substrates, generic
   ids: KEGG R01800; MetaCyc PHOSPHASERSYN-RXN; BRENDA BR47912
28. N,N-dimethylglycine + 5,6,7,8-tetrahydrofolate + electron-transfer flavoprotein = sarcosine + 5,10-methylenetetrahydrofolate + reduced electron-transfer flavoprotein
   enzyme: dimethylglycine dehydrogenase (EC 1.5.8.4) [Homo sapiens DMGDH; Mus musculus Dmgdh]
   note: natural substrates, protein
   ids: KEGG R01565; BRENDA BR36914
29. N,N-dimethylglycine + 5,6,7,8-tetrahydrofolate + O2 = sarcosine + 5,10-methylenetetrahydrofolate + H2O2
   enzyme: dimethylglycine oxidase (EC 1.5.3.10)
   note: natural substrates
   ids: KEGG R01564; MetaCyc RXN-22706; BRENDA BR37019
30. L-allo-threonine = glycine + acetaldehyde
   enzyme:  (EC 4.1.2); phenylserine aldolase (EC 4.1.2.26); low-specificity L-threonine aldolase (EC 4.1.2.48) [Saccharomyces cerevisiae S288C GLY1; Escherichia coli K-12 ltaE; Arabidopsis thaliana THA1, THA2]; L-allo-threonine aldolase (EC 4.1.2.49); L-erythro-3-hydroxyaspartate aldolase (EC 4.1.3.14); glycine hydroxymethyltransferase (EC 2.1.2.1) [Homo sapiens SHMT1, SHMT2; Mus musculus Shmt1, Shmt2; Saccharomyces cerevisiae S288C SHM2, SHM1; Escherichia coli K-12 glyA; Arabidopsis thaliana SHM4, SHM5, SHM6, SHM7, SHM1, SHM2, SHM3; Bacillus subtilis subsp. subtilis str. 168 glyA]
   note: natural substrates
   ids: KEGG R06171; MetaCyc LTAA-RXN,RXN0-5234; SABIO-RK 5754; BRENDA BR49772,BS1838
31. L-Serine + HS- = Cysteine + OH-
   enzyme: cystathionine beta-synthase (EC 4.2.1.22) [Homo sapiens CBS; Mus musculus Cbs; Saccharomyces cerevisiae S288C CYS4]; cysteine synthase (EC 2.5.1.47) [Saccharomyces cerevisiae S288C MET17, MCY1, HSU1; Escherichia coli K-12 cysK, cysM; Arabidopsis thaliana DES1, CYSC1, CYSD1, CYSD2, OASA1, OASC, OASB; Bacillus subtilis subsp. subtilis str. 168 cysK, ytkP]; O-acetylhomoserine aminocarboxypropyltransferase (EC 2.5.1.49) [Saccharomyces cerevisiae S288C MET17, HSU1]
   note: natural substrates
   ids: KEGG R00891; MetaCyc RXN-19038; SABIO-RK 1214; BRENDA BS1928
32. O-phosphoserine + H2O = serine + phosphate
   enzyme: alkaline phosphatase (EC 3.1.3.1) [Homo sapiens ALPP, ALPI, ALPG, ALPL; Mus musculus Iap, Alpg, Alpl; Saccharomyces cerevisiae S288C PHO8; Escherichia coli K-12 phoA; Bacillus subtilis subsp. subtilis str. 168 phoB, phoA, phoD]; histidinol-phosphatase (EC 3.1.3.15) [Saccharomyces cerevisiae S288C HIS2; Escherichia coli K-12 hisB; Arabidopsis thaliana HISN7; Bacillus subtilis subsp. subtilis str. 168 hisK]; protein-serine/threonine phosphatase (EC 3.1.3.16) [Homo sapiens CDC14A, CDC14B, CDC14C, CDKN3, CTDNEP1, CPPED1, CTDP1, CTDSP1, CTDSP2, CTDSPL, CTDSPL2, DUSP13A; Mus musculus Cdc14a, Cdc14b, Cdkn3, Ctdnep1, Cpped1, Ctdp1, Ctdsp1, Ctdsp2, Ctdspl, Ctdspl2, Dusp13a, Dusp13b; Saccharomyces cerevisiae S288C FCP1, NEM1, PTC6, SIT4, GLC7, PPH21, PPH22, PPG1, CNA1, CMP2, PTC1, PTC2; Escherichia coli K-12 pphA, pphB, pphC; Arabidopsis thaliana AHK4, BSL1, BSL2, BSL3, BSU1, CPL1, CPL2, CPL3, CPL4, CPL5, PHS1, DSPTP1B; Bacillus subtilis subsp. subtilis str. 168 prpC, spoIIE]; acid phosphatase (EC 3.1.3.2) [Homo sapiens ACP7, ACP5, ACP1, ACP2, ACP3; Mus musculus Acp7, Acp5, Acp1, Acp2, Acp3; Saccharomyces cerevisiae S288C PHO3, PHO5, PHO11, PHO12, DIA3, LTP1; Escherichia coli K-12 aphA; Arabidopsis thaliana PAP10, PAP11, PAP12, PAP13, PAP15, PAP17, PAP18, PAP19, PAP20, PAP21, PAP22, PAP23]; phosphoglycerate phosphatase (EC 3.1.3.20); 4-phytase (EC 3.1.3.26); N-acylneuraminate-9-phosphatase (EC 3.1.3.29) [Homo sapiens NANP; Mus musculus Nanp]; phosphoserine phosphatase (EC 3.1.3.3) [Homo sapiens PSPH; Mus musculus Psph; Saccharomyces cerevisiae S288C SER2; Escherichia coli K-12 serB; Arabidopsis thaliana IPSP, PSP; Bacillus subtilis subsp. subtilis str. 168 araL, serB, rsbP, rsbU, rsbX]; protein-tyrosine-phosphatase (EC 3.1.3.48) [Homo sapiens CDC14A, CDC14B, CDC14C, CDKN3, DUSP13A, DUSP13B, DUSP10, DUSP12, DUSP14, DUSP15, DUSP16, DUSP18; Mus musculus Cdc14a, Cdc14b, Cdkn3, Dusp13a, Dusp13b, Dusp10, Dusp12, Dusp14, Dusp15, Dusp18, Dusp19, Dusp1; Saccharomyces cerevisiae S288C CDC14, YER134C, MIH1, MSG5, OCA1, OCA6, LTP1, PPS1, PTP1, PTP2, PTP3, YVH1; Escherichia coli K-12 etp, wzb; Arabidopsis thaliana CDC25, PHS1, DSPTP1B, DSPTP1, EYA, IBR5, MKP1, PTEN1, PTEN2A, PTEN2B, PTP1, RLPH2; Bacillus subtilis subsp. subtilis str. 168 yfkJ, ywqE]; phosphoethanolamine/phosphocholine phosphatase (EC 3.1.3.75) [Homo sapiens PHOSPHO1, ALPL; Mus musculus Phospho1, Alpl]; 3-phytase (EC 3.1.3.8) [Bacillus subtilis subsp. subtilis str. 168 phy]
   note: see R02853 (D-form); natural substrates
   ids: KEGG R00582; MetaCyc RXN0-5114; SABIO-RK 10330,983; BRENDA BS364502
33. glycine + H2O + 2 ferricytochrome c = glyoxylate + NH3 + 2 ferrocytochrome c + 2 H+
   enzyme: glycine dehydrogenase (cytochrome) (EC 1.4.2.1)
   note: natural substrates, protein
   ids: KEGG R00364; BRENDA BR36872
34. glycine + [glycine-cleavage complex H protein]-N6-lipoyl-L-lysine = [glycine-cleavage complex H protein]-S-aminomethyl-N6-dihydrolipoyl-L-lysine + CO2
   enzyme: glycine dehydrogenase (aminomethyl-transferring) (EC 1.4.4.2) [Homo sapiens GLDC; Mus musculus Gldc; Saccharomyces cerevisiae S288C GCV2; Escherichia coli K-12 gcvP; Arabidopsis thaliana GLDP1, GLDP2; Bacillus subtilis subsp. subtilis str. 168 gcvPA, gcvPB]
   note: a part step of glycine cleavage system (see R01221, R03425+R04125+R03815); natural substrates
   ids: KEGG R03425; SABIO-RK 3223; BRENDA BR36885,BS259167
35. sarcosine + 5,6,7,8-tetrahydrofolate + electron-transfer flavoprotein = glycine + 5,10-methylenetetrahydrofolate + reduced electron-transfer flavoprotein
   enzyme: sarcosine dehydrogenase (EC 1.5.8.3) [Homo sapiens SARDH; Mus musculus Sardh]
   note: natural substrates, protein
   ids: KEGG R00611; BRENDA BR36913
36. protein N6-(dihydrolipoyl)lysine + NAD+ = protein N6-(lipoyl)lysine + NADH + H+
   enzyme: dihydrolipoyl dehydrogenase (EC 1.8.1.4) [Homo sapiens DLD; Mus musculus Dld; Saccharomyces cerevisiae S288C LPD1; Escherichia coli K-12 lpdA; Arabidopsis thaliana LPD1, LPD2; Bacillus subtilis subsp. subtilis str. 168 pdhD, bfmBC, acoL]
   note: a part step of glycine cleavage system (see R01221, R03425+R04125+R03815); Oxo-acid dehydrogenase complexes, dihydrolipoyl dehydrogenase; general reaction (see R03815 and R07618); natural substrates, multi-step reaction
   ids: KEGG R03815,R07618,R08550; MetaCyc 1.8.1.4-RXN; SABIO-RK 9140; BRENDA BR36970
37. S-aminomethyldihydrolipoylprotein + (6S)-tetrahydrofolate = dihydrolipoylprotein + (6R)-5,10-methylenetetrahydrofolate + NH3
   enzyme: aminomethyltransferase (EC 2.1.2.10) [Homo sapiens AMT; Mus musculus Amt; Saccharomyces cerevisiae S288C GCV1; Escherichia coli K-12 gcvT; Arabidopsis thaliana GDCST; Bacillus subtilis subsp. subtilis str. 168 gcvT]
   note: a part step of glycine cleavage system (see R01221, R03425+R04125+R03815); natural substrates, protein
   ids: KEGG R04125; BRENDA BS320028
38. D-glycerate + NAD+ = hydroxypyruvate + NADH + H+
   enzyme: hydroxyphenylpyruvate reductase (EC 1.1.1.237) [Escherichia coli K-12 hcxB]; glyoxylate reductase (EC 1.1.1.26) [Saccharomyces cerevisiae S288C GOR1]; L-lactate dehydrogenase (EC 1.1.1.27) [Homo sapiens LDHAL6A, LDHAL6B, LDHA, LDHB, LDHC; Mus musculus Ldha, Ldhb, Ldhc; Bacillus subtilis subsp. subtilis str. 168 ldh]; D-lactate dehydrogenase (EC 1.1.1.28) [Escherichia coli K-12 ldhA]; glycerate dehydrogenase (EC 1.1.1.29) [Arabidopsis thaliana HPR]; L-serine 3-dehydrogenase (NAD+) (EC 1.1.1.387); 2-hydroxy-3-oxopropionate reductase (EC 1.1.1.60) [Escherichia coli K-12 garR, glxR]; glyoxylate reductase (NADP+) (EC 1.1.1.79) [Homo sapiens GRHPR; Mus musculus Grhpr; Saccharomyces cerevisiae S288C GOR1; Escherichia coli K-12 ghrA, ghrB; Arabidopsis thaliana GLYR1, GLYR2, HPR2, HPR3]; hydroxypyruvate reductase (EC 1.1.1.81) [Homo sapiens GRHPR; Mus musculus Grhpr; Saccharomyces cerevisiae S288C GOR1; Escherichia coli K-12 ghrA, ghrB; Arabidopsis thaliana HPR2, HPR3]; oxaloglycolate reductase (decarboxylating) (EC 1.1.1.92)
   note: NADP+ (see R01392); natural substrates
   ids: KEGG R01388; MetaCyc GLYCERATE-DEHYDROGENASE-RXN,HYDROXYPYRUVATE-REDUCTASE-RXN_WOP; SABIO-RK 426,9902; BRENDA BR29292,BS188418_WOP
39. D-glycerate + NADP+ = hydroxypyruvate + NADPH + H+
   enzyme:  (EC 1.1.1); gluconate 2-dehydrogenase (EC 1.1.1.215) [Escherichia coli K-12 ghrB; Bacillus subtilis subsp. subtilis str. 168 yvcT]; hydroxyphenylpyruvate reductase (EC 1.1.1.237) [Escherichia coli K-12 hcxB]; glyoxylate reductase (EC 1.1.1.26) [Saccharomyces cerevisiae S288C GOR1]; L-lactate dehydrogenase (EC 1.1.1.27) [Homo sapiens LDHAL6A, LDHAL6B, LDHA, LDHB, LDHC; Mus musculus Ldha, Ldhb, Ldhc; Bacillus subtilis subsp. subtilis str. 168 ldh]; glycerate dehydrogenase (EC 1.1.1.29) [Arabidopsis thaliana HPR]; 2-hydroxy-3-oxopropionate reductase (EC 1.1.1.60) [Escherichia coli K-12 garR, glxR]; glyoxylate reductase (NADP+) (EC 1.1.1.79) [Homo sapiens GRHPR; Mus musculus Grhpr; Saccharomyces cerevisiae S288C GOR1; Escherichia coli K-12 ghrA, ghrB; Arabidopsis thaliana GLYR1, GLYR2, HPR2, HPR3]; hydroxypyruvate reductase (EC 1.1.1.81) [Homo sapiens GRHPR; Mus musculus Grhpr; Saccharomyces cerevisiae S288C GOR1; Escherichia coli K-12 ghrA, ghrB; Arabidopsis thaliana HPR2, HPR3]; ketol-acid reductoisomerase (NADP+) (EC 1.1.1.86) [Saccharomyces cerevisiae S288C ILV5; Escherichia coli K-12 ilvC; Arabidopsis thaliana At3g58610; Bacillus subtilis subsp. subtilis str. 168 ilvC]; oxaloglycolate reductase (decarboxylating) (EC 1.1.1.92)
   note: NAD+ (see R01388); natural substrates
   ids: KEGG R01392; MetaCyc HYDROXYPYRUVATE-REDUCTASE-RXN,RXN0-300; SABIO-RK 427; BRENDA BR29341,BS187804
40. ATP + D-glycerate = ADP + 3-phospho-D-glycerate
   enzyme: glycerate 2-kinase (EC 2.7.1.165) [Escherichia coli K-12 garK]; glycerate 3-kinase (EC 2.7.1.31) [Homo sapiens GLYCTK; Mus musculus Glyctk; Escherichia coli K-12 glxK; Arabidopsis thaliana GLYK; Bacillus subtilis subsp. subtilis str. 168 glxK]
   note: natural substrates
   ids: KEGG R01514; MetaCyc GLY3KIN-RXN; SABIO-RK 428; BRENDA BR47771,BS370516,BS396474
41. ATP + D-glycerate = ADP + 2-phospho-D-glycerate
   enzyme: glycerate 2-kinase (EC 2.7.1.165) [Escherichia coli K-12 garK]
   note: natural substrates
   ids: KEGG R08572; MetaCyc GKI-RXN; SABIO-RK 11393; BRENDA BR48991
42. L-aspartate 4-semialdehyde + phosphate + NADP+ = L-4-aspartyl phosphate + NADPH + H+
   enzyme: aspartate-semialdehyde dehydrogenase (EC 1.2.1.11) [Saccharomyces cerevisiae S288C HOM2; Escherichia coli K-12 asd; Bacillus subtilis subsp. subtilis str. 168 asd]
   note: natural substrates
   ids: KEGG R02291; MetaCyc ASPARTATE-SEMIALDEHYDE-DEHYDROGENASE-RXN; SABIO-RK 2255; BRENDA BR36772
43. O-phospho-L-homoserine + H2O = L-threonine + phosphate
   enzyme: threonine synthase (EC 4.2.3.1) [Saccharomyces cerevisiae S288C THR4; Escherichia coli K-12 thrC; Arabidopsis thaliana TS1, TS2; Bacillus subtilis subsp. subtilis str. 168 thrC]
   note: possibly two-step reaction (phospho-lyase, hydro-lyase); natural substrates
   ids: KEGG R01466; MetaCyc THRESYN-RXN; SABIO-RK 1642; BRENDA BR16083
44. aminoacetone + H2O + O2 = methylglyoxal + NH3 + H2O2
   enzyme: primary-amine oxidase (EC 1.4.3.21) [Homo sapiens AOC2, AOC3, MAOA, MAOB; Mus musculus Aoc2, Aoc3, Maoa, Maob; Escherichia coli K-12 tynA; Arabidopsis thaliana At1g31672, AO1, CuAOalpha2, CuAOalpha3, CuAOgamma1, CuAOgamma2, CuAOzeta]; monoamine oxidase (EC 1.4.3.4) [Homo sapiens MAOA, MAOB; Mus musculus Maoa, Maob]
   note: natural substrates
   ids: KEGG R02529; MetaCyc AMACETOXID-RXN; BRENDA BS407108
45. (2S)-4-acetamido-2-aminobutanoate = L-ectoine + H2O
   enzyme: ectoine synthase (EC 4.2.1.108)
   note: Ectoine biosynthesis reaction step3, EctC; natural substrates
   ids: KEGG R06979; MetaCyc R103-RXN; BRENDA BR48699
46. L-serine + glyoxylate = 3-hydroxypyruvate + glycine
   enzyme: glutamine-pyruvate transaminase (EC 2.6.1.15); glycine-oxaloacetate transaminase (EC 2.6.1.35); glycine transaminase (EC 2.6.1.4) [Homo sapiens AADAT; Mus musculus Aadat; Arabidopsis thaliana GGAT1, GGAT2]; alanine-glyoxylate transaminase (EC 2.6.1.44) [Homo sapiens AGXT, AGXT2; Mus musculus Agxt, Agxt2; Saccharomyces cerevisiae S288C AGX1; Arabidopsis thaliana AGT2, AGT3, At3g08860, GGAT1, GGAT2, AGT1]; serine-glyoxylate transaminase (EC 2.6.1.45) [Arabidopsis thaliana AGT1]; serine-pyruvate transaminase (EC 2.6.1.51) [Homo sapiens AGXT; Mus musculus Agxt; Arabidopsis thaliana AGT1]; aromatic-amino-acid-glyoxylate transaminase (EC 2.6.1.60)
   note: natural substrates
   ids: KEGG R00588; MetaCyc SERINE--GLYOXYLATE-AMINOTRANSFERASE-RXN,SERINE-GLYOXYLATE-AMINOTRANSFERASE-RXN; SABIO-RK 987; BRENDA BR47394
47. betaine aldehyde + NAD+ + H2O = betaine + NADH + 2 H+
   enzyme: aminobutyraldehyde dehydrogenase (EC 1.2.1.19) [Homo sapiens ALDH1A1, ALDH9A1, ALDH2; Mus musculus Aldh1a1, Aldh9a1, Aldh2; Escherichia coli K-12 patD, puuC; Arabidopsis thaliana ALDH10A8, ALDH10A9]; glycolaldehyde dehydrogenase (EC 1.2.1.21) [Escherichia coli K-12 aldA]; succinate-semialdehyde dehydrogenase (NAD+) (EC 1.2.1.24) [Homo sapiens ALDH2, ALDH5A1; Mus musculus Aldh2, Aldh5a1; Escherichia coli K-12 puuC; Arabidopsis thaliana ALDH5F1]; aldehyde dehydrogenase (NAD+) (EC 1.2.1.3) [Homo sapiens ALDH1A1, ALDH1B1, ALDH3A2, ALDH3B2, ALDH7A1, ALDH9A1, ALDH2; Mus musculus Aldh1a1, Aldh1a7, Aldh1b1, Aldh3a2, Aldh3b2, Aldh3b3, Aldh7a1, Aldh9a1, Aldh2; Saccharomyces cerevisiae S288C ALD2, ALD3, HFD1; Arabidopsis thaliana ALDH22A1, ALDH2B4, ALDH2B7, ALDH2C4, ALDH3F1, ALDH3H1, ALDH3I1, ALDH7B4; Bacillus subtilis subsp. subtilis str. 168 ywdH, aldX, dhaS, aldY]; 4-trimethylammoniobutyraldehyde dehydrogenase (EC 1.2.1.47) [Homo sapiens ALDH9A1; Mus musculus Aldh9a1; Arabidopsis thaliana ALDH10A8, ALDH10A9]; betaine-aldehyde dehydrogenase (EC 1.2.1.8) [Homo sapiens ALDH7A1; Mus musculus Aldh7a1; Escherichia coli K-12 betA, betB; Arabidopsis thaliana ALDH10A8, ALDH10A9; Bacillus subtilis subsp. subtilis str. 168 gbsA]
   note: natural substrates
   ids: KEGG R02565; MetaCyc BADH-RXN; SABIO-RK 2478; BRENDA BR36784
48. betaine aldehyde + O2 + H2O = betaine + H2O2
   enzyme: no enzyme assigned; choline oxidase (EC 1.1.3.17); choline dehydrogenase (EC 1.1.99.1) [Homo sapiens CHDH; Mus musculus Chdh; Escherichia coli K-12 betA]
   note: second step of two-step reaction (see R08212, R01022+R08211)   following after R01022; A flavoprotein (FAD). Also oxidizes choline to betaine aldehyde.; natural substrates
   ids: KEGG R08211; MetaCyc CHOLINE-OXIDASEII-RXN; SABIO-RK 7263; BRENDA BR48842
49. betaine aldehyde + NADP+ + H2O = betaine + NADPH
   enzyme: aminobutyraldehyde dehydrogenase (EC 1.2.1.19) [Homo sapiens ALDH1A1, ALDH9A1, ALDH2; Mus musculus Aldh1a1, Aldh9a1, Aldh2; Escherichia coli K-12 patD, puuC; Arabidopsis thaliana ALDH10A8, ALDH10A9]; betaine-aldehyde dehydrogenase (EC 1.2.1.8) [Homo sapiens ALDH7A1; Mus musculus Aldh7a1; Escherichia coli K-12 betA, betB; Arabidopsis thaliana ALDH10A8, ALDH10A9; Bacillus subtilis subsp. subtilis str. 168 gbsA]
   note: NAD (see R02565); natural substrates
   ids: KEGG R02566; SABIO-RK 2479; BRENDA BS258158
50. L-cystathionine + H2O = L-cysteine + 2-oxobutanoate + NH3
   enzyme: cystathionine gamma-lyase (EC 4.4.1.1) [Homo sapiens CTH; Mus musculus Cth; Saccharomyces cerevisiae S288C CYS3; Arabidopsis thaliana DES1; Bacillus subtilis subsp. subtilis str. 168 mccB]; cystathionine gamma-synthase (EC 2.5.1.48) [Saccharomyces cerevisiae S288C STR2, YML082W; Escherichia coli K-12 metB]
   note: multi-step reaction (see R08632+R08637); natural substrates, multi-step reaction
   ids: KEGG R01001; MetaCyc RXN-15130; SABIO-RK 1294; BRENDA BR3435
51. creatine + H2O = sarcosine + urea
   enzyme: creatinase (EC 3.5.3.3)
   note: natural substrates
   ids: KEGG R01566; MetaCyc CREATINASE-RXN; BRENDA BR29522
52. sarcosine + H2O + O2 = glycine + formaldehyde + H2O2
   enzyme: sarcosine oxidase (formaldehyde-forming) (EC 1.5.3.1) [Homo sapiens PIPOX; Mus musculus Pipox; Arabidopsis thaliana At2g24580]; 4-methylaminobutanoate oxidase (formaldehyde-forming) (EC 1.5.3.19); no enzyme assigned
   note: natural substrates
   ids: KEGG R00610; MetaCyc SARCOX-RXN; SABIO-RK 1001; BRENDA BR36905
53. L-2-amino-3-oxobutanoate = aminoacetone + CO2
   enzyme:  (EC SPONTANEOUS); spontaneous reaction (EC 0.0.0.0); 3-hydroxy acid dehydrogenase (EC 1.1.1.381) [Saccharomyces cerevisiae S288C YMR226C; Escherichia coli K-12 ydfG]
   note: spontaneous   second step of two-step reaction (see R10852, R10851+R03758); natural substrates
   ids: KEGG R03758; MetaCyc THREOSPON-RXN; BRENDA BR51333
54. 5,10-methylenetetrahydrofolate + glycine + H2O = tetrahydrofolate + L-serine
   enzyme: glycine hydroxymethyltransferase (EC 2.1.2.1) [Homo sapiens SHMT1, SHMT2; Mus musculus Shmt1, Shmt2; Saccharomyces cerevisiae S288C SHM2, SHM1; Escherichia coli K-12 glyA; Arabidopsis thaliana SHM4, SHM5, SHM6, SHM7, SHM1, SHM2, SHM3; Bacillus subtilis subsp. subtilis str. 168 glyA]
   note: natural substrates
   ids: KEGG R00945; MetaCyc GLYOHMETRANS-RXN; SABIO-RK 95; BRENDA BR40573
55. glycine + H2O + O2 = glyoxylate + NH3 + H2O2
   enzyme: glycine oxidase (EC 1.4.3.19) [Bacillus subtilis subsp. subtilis str. 168 thiO]; L-amino-acid oxidase (EC 1.4.3.2) [Homo sapiens IL4I1; Mus musculus Il4i1; Bacillus subtilis subsp. subtilis str. 168 yobN]; D-amino-acid oxidase (EC 1.4.3.3) [Homo sapiens DAO; Mus musculus Dao]
   note: natural substrates
   ids: KEGG R00366; MetaCyc 1.4.3.19-RXN; SABIO-RK 833; BRENDA BR40536
56. 3-phospho-D-glycerate + NAD+ = 3-phosphooxypyruvate + NADH + H+
   enzyme: phosphoglycerate dehydrogenase (EC 1.1.1.95) [Homo sapiens PHGDH; Mus musculus Phgdh; Saccharomyces cerevisiae S288C SER33, SER3; Escherichia coli K-12 serA; Arabidopsis thaliana PGDH1, PGDH2, PGDH3; Bacillus subtilis subsp. subtilis str. 168 serA]
   note: natural substrates
   ids: KEGG R01513; MetaCyc PGLYCDEHYDROG-RXN; SABIO-RK 1684,8970; BRENDA BR29351,BS188712
57. 2-phospho-D-glycerate = 3-phospho-D-glycerate
   enzyme: phosphoglycerate mutase (2,3-diphosphoglycerate-dependent) (EC 5.4.2.11) [Homo sapiens PGAM1, PGAM2, PGAM4, BPGM; Mus musculus Pgam1, Pgam2, Bpgm; Saccharomyces cerevisiae S288C GPM1, GPM2, GPM3; Escherichia coli K-12 gpmA; Arabidopsis thaliana gpmA1, gpmA2]; phosphoglycerate mutase (2,3-diphosphoglycerate-independent) (EC 5.4.2.12) [Escherichia coli K-12 gpmI; Arabidopsis thaliana PGM1, PGM2; Bacillus subtilis subsp. subtilis str. 168 gpmI]
   note: natural substrates
   ids: KEGG R01518; MetaCyc 3PGAREARR-RXN,RXN-15513; SABIO-RK 7641; BRENDA BR17
58. L-threonine = 2-oxobutanoate + NH3
   enzyme: threonine synthase (EC 4.2.3.1) [Saccharomyces cerevisiae S288C THR4; Escherichia coli K-12 thrC; Arabidopsis thaliana TS1, TS2; Bacillus subtilis subsp. subtilis str. 168 thrC]; L-serine ammonia-lyase (EC 4.3.1.17) [Homo sapiens SDS, SDSL, SRR; Mus musculus Sds, Sdsl, Srr; Saccharomyces cerevisiae S288C CHA1, SDL1, YIL168W; Escherichia coli K-12 sdaA, sdaB, tdcB, tdcG; Arabidopsis thaliana SR; Bacillus subtilis subsp. subtilis str. 168 sdaAA, sdaAB]; threonine ammonia-lyase (EC 4.3.1.19) [Homo sapiens SDS, SDSL; Mus musculus Sds, Sdsl; Saccharomyces cerevisiae S288C CHA1, ILV1; Escherichia coli K-12 ilvA, tdcB; Arabidopsis thaliana OMR1; Bacillus subtilis subsp. subtilis str. 168 ilvA]; amino-acid racemase (EC 5.1.1.10) [Escherichia coli K-12 ygeA; Bacillus subtilis subsp. subtilis str. 168 racX]
   note: multi-step reaction   possibly intermediate (see [CPD:C17234], R08637); natural substrates, multi-step reaction
   ids: KEGG R00996; MetaCyc THREDEHYD-RXN; SABIO-RK 1290; BRENDA BR22834
59. L-threonine + NAD+ = L-2-amino-3-oxobutanoate + NADH + H+
   enzyme: L-threonine 3-dehydrogenase (EC 1.1.1.103) [Mus musculus Tdh; Escherichia coli K-12 yiaY, tdh; Bacillus subtilis subsp. subtilis str. 168 tdh]
   note: natural substrates
   ids: KEGG R01465; MetaCyc THREODEHYD-RXN; SABIO-RK 1641; BRENDA BR29169
60. L-threonine = glycine + acetaldehyde
   enzyme: phenylserine aldolase (EC 4.1.2.26); D-threonine aldolase (EC 4.1.2.42); low-specificity L-threonine aldolase (EC 4.1.2.48) [Saccharomyces cerevisiae S288C GLY1; Escherichia coli K-12 ltaE; Arabidopsis thaliana THA1, THA2]; L-threonine aldolase (EC 4.1.2.5); glycine hydroxymethyltransferase (EC 2.1.2.1) [Homo sapiens SHMT1, SHMT2; Mus musculus Shmt1, Shmt2; Saccharomyces cerevisiae S288C SHM2, SHM1; Escherichia coli K-12 glyA; Arabidopsis thaliana SHM4, SHM5, SHM6, SHM7, SHM1, SHM2, SHM3; Bacillus subtilis subsp. subtilis str. 168 glyA]
   note: natural substrates
   ids: KEGG R00751,R08195; MetaCyc 4.1.2.42-RXN,THREONINE-ALDOLASE-RXN; SABIO-RK 1110; BRENDA BR373,BR48467
61. L-serine = pyruvate + NH3
   enzyme: tryptophanase (EC 4.1.99.1) [Escherichia coli K-12 tnaA]; tyrosine phenol-lyase (EC 4.1.99.2); cystathionine beta-synthase (EC 4.2.1.22) [Homo sapiens CBS; Mus musculus Cbs; Saccharomyces cerevisiae S288C CYS4]; threonine synthase (EC 4.2.3.1) [Saccharomyces cerevisiae S288C THR4; Escherichia coli K-12 thrC; Arabidopsis thaliana TS1, TS2; Bacillus subtilis subsp. subtilis str. 168 thrC]; Diaminopropionate ammonia-lyase (EC 4.3.1.15) [Escherichia coli K-12 ygeX]; L-serine ammonia-lyase (EC 4.3.1.17) [Homo sapiens SDS, SDSL, SRR; Mus musculus Sds, Sdsl, Srr; Saccharomyces cerevisiae S288C CHA1, SDL1, YIL168W; Escherichia coli K-12 sdaA, sdaB, tdcB, tdcG; Arabidopsis thaliana SR; Bacillus subtilis subsp. subtilis str. 168 sdaAA, sdaAB]; D-Serine ammonia-lyase (EC 4.3.1.18) [Homo sapiens SRR; Mus musculus Srr; Saccharomyces cerevisiae S288C DSD1; Escherichia coli K-12 dsdA; Arabidopsis thaliana SR; Bacillus subtilis subsp. subtilis str. 168 dsdA]; threonine ammonia-lyase (EC 4.3.1.19) [Homo sapiens SDS, SDSL; Mus musculus Sds, Sdsl; Saccharomyces cerevisiae S288C CHA1, ILV1; Escherichia coli K-12 ilvA, tdcB; Arabidopsis thaliana OMR1; Bacillus subtilis subsp. subtilis str. 168 ilvA]
   note: natural substrates
   ids: KEGG R00220,R00223; MetaCyc 4.3.1.17-RXN; SABIO-RK 745; BRENDA BR22832
62. L-serine + pyruvate = 3-hydroxypyruvate + L-alanine
   enzyme: alanine-glyoxylate transaminase (EC 2.6.1.44) [Homo sapiens AGXT, AGXT2; Mus musculus Agxt, Agxt2; Saccharomyces cerevisiae S288C AGX1; Arabidopsis thaliana AGT2, AGT3, At3g08860, GGAT1, GGAT2, AGT1]; serine-glyoxylate transaminase (EC 2.6.1.45) [Arabidopsis thaliana AGT1]; serine-pyruvate transaminase (EC 2.6.1.51) [Homo sapiens AGXT; Mus musculus Agxt; Arabidopsis thaliana AGT1]; glutamine-phenylpyruvate transaminase (EC 2.6.1.64) [Homo sapiens KYAT1; Mus musculus Kyat1]; amine transaminase (EC 2.6.1.B16)
   note: natural substrates
   ids: KEGG R00585; MetaCyc SERINE--PYRUVATE-AMINOTRANSFERASE-RXN; SABIO-RK 985; BRENDA BR47698
63. L-serine = D-serine
   enzyme: L-serine ammonia-lyase (EC 4.3.1.17) [Homo sapiens SDS, SDSL, SRR; Mus musculus Sds, Sdsl, Srr; Saccharomyces cerevisiae S288C CHA1, SDL1, YIL168W; Escherichia coli K-12 sdaA, sdaB, tdcB, tdcG; Arabidopsis thaliana SR; Bacillus subtilis subsp. subtilis str. 168 sdaAA, sdaAB]; alanine racemase (EC 5.1.1.1) [Escherichia coli K-12 alr, dadX; Bacillus subtilis subsp. subtilis str. 168 alr1, alr2]; amino-acid racemase (EC 5.1.1.10) [Escherichia coli K-12 ygeA; Bacillus subtilis subsp. subtilis str. 168 racX]; serine racemase (EC 5.1.1.18) [Homo sapiens SRR; Mus musculus Srr; Arabidopsis thaliana SR]
   note: natural substrates
   ids: KEGG R00589; MetaCyc 5.1.1.18-RXN; SABIO-RK 988; BRENDA BR48732
64. D-Serine = pyruvate + NH3
   enzyme: Diaminopropionate ammonia-lyase (EC 4.3.1.15) [Escherichia coli K-12 ygeX]; D-Serine ammonia-lyase (EC 4.3.1.18) [Homo sapiens SRR; Mus musculus Srr; Saccharomyces cerevisiae S288C DSD1; Escherichia coli K-12 dsdA; Arabidopsis thaliana SR; Bacillus subtilis subsp. subtilis str. 168 dsdA]
   note: natural substrates
   ids: KEGG R00221; MetaCyc DSERDEAM-RXN; SABIO-RK 746; BRENDA BR22833
Gene names in square brackets are Swiss-Prot proteins with that EC number.